GTP(4-) (Homo sapiens): relations recorded in HumanCyc
These relations were computed from reaction records, so a cited paper may support only one of the underlying steps.

GTP(4-) is used to produce 2'-3'-cGAMP(2-); 3',5'-cyclic GMP(1-) [PMID 1352257, 7601467, 7761400, 7777544, 7954658, 8838319 and 8 more]; GDP(3-) [PMID 12234496, 12600208]; hydrogenphosphate [PMID 12234496, 12600208]; hydron; pppGp(2'->5')A(5-).
GTP(4-) reacts with ATP(4-) [PMID 21947006, 22705373, 23142775, 23258412, 23258413, 23647843].